# Isogloboside SO3-iGb4Cer (d18:1(4E))

SwissLipids class SLM:000758286.
Synonyms: SO3-3beta-D-GalNAc-(1->3)-alpha-D-Gal-(1->3)-beta-D-Gal-(1->4)-beta-D-Glc-(1<->1')-ceramide(d18:1(4E))
Parent class: Isogloboside SO3-iGb4Cer
Formula: C45H78N2O26SR
SMILES: [C@H]([C@@H](/C=C/CCCCCCCCCCCCC)O)(NC(=O)*)CO[C@@H]1O[C@@H]([C@@H](O[C@@H]2O[C@@H]([C@H](O)[C@@H]([C@H]2O)O[C@@H]3[C@@H]([C@@H](O[C@H]4[C@@H]([C@H]([C@@H](O)[C@H](O4)CO)OS(=O)(=O)[O-])NC(C)=O)[C@H]([C@H](O3)CO)O)O)CO)[C@@H]([C@H]1O)O)CO
ChEBI: CHEBI:141162
Lipid structures in the class: 85